Pathway figure: Diagram of hepatitis B virus (HBV) replication cycle
Paper: Progress and Prospects of Anti-HBV Gene Therapy Development. Mohube B. Maepa, et al. Int J Mol Sci. 2015 Aug;16(8):17589-17610. PMC4581210, F1

Caption: Diagram of hepatitis B virus (HBV) replication cycle. Attachment to the sodium taurocholate co-transporting polypeptide (NTCP) receptor, and possibly other receptors too, is the initiating event of infection (1); After uncoating and nuclear translocation of the capsid, relaxed circular DNA (rcDNA) is delivered to the nucleus (2); rcDNA is then repaired to form covalently closed circular DNA (cccDNA) (3); which is the template for transcription of viral RNA (4); Viral mRNA is translated (5); The pre-genomic RNA (pgRNA) is then packaged into capsid particles together with the viral Pol (6); The pgRNA is reverse transcribed in the nucleocapsid (7); And the viral particles are secreted via the endoplasmic reticulum (8). Sites of action of licensed and potentially therapeutic agents are indicated in red text. Viral cccDNA may be disabled by methods that employ gene editing. Exogenous activators of the RNA interference (RNAi) pathway may be employed to inactivate viral RNA. Nucleoside and nucleotide analogues, which are currently licensed drugs, may be used to inhibit reverse transcription of pgRNA.
